Candidate Homo sapiens genes, from OCR of the figure and alias matching: IL6, IL6ST, LRPPRC, PTPN11, STAT3

Caption: IL-6 receptor system and IL-6 blocker, a humanized anti-IL-6 receptor antibody tocilizumab. IL-6 binds to soluble and transmembrane IL-6R and the complex, then induces homodimerization of gp130, leading to activation of the signaling system. A humanized anti-IL-6R antibody, tocilizumab, blocks IL-6-mediated signaling pathway by its inhibition of IL-6 binding to both receptors. JAKs, Janus kinases; SHP-2, SH2-domain containing protein tyrosine phosphatase-2.
Paper: IL-6 in Inflammation, Immunity, and Disease. Toshio Tanaka, et al. Cold Spring Harb Perspect Biol. 2014 Oct;6(10):a016295. PMC4176007, F4
Pathway figure: IL-6 receptor system and IL-6 blocker, a humanized anti-IL-6 receptor antibody tocilizumab
